Bisphenol A analogs induce cellular dysfunction in human trophoblast cells in a thyroid hormone receptor-dependent manner: in silico and in vitro analyses
Adverse outcome pathway 484, AOP-Wiki. Short name: AOP for thyroid hormone receptor by bisphenol A analogs

No key events are listed yet.

Known modulating factors:
Modulating Factor (MF) | Influence or Outcome | KER(s) involved
| |